YVC1 (SGD:S000005613)
Organism: Saccharomyces cerevisiae S288C
Type: Gene Ontology causal activity model

Annotated activities:
- YVC1 has calcium channel activity [direct assay: PMID 11781332]
- YVC1 has calcium-activated cation channel activity [direct assay: PMID 1700419]
- YVC1 acts in calcium ion transmembrane import into cytosol [mutant phenotype: PMID 27708136]
- YVC1 acts in intracellular monoatomic cation homeostasis [mutant phenotype: PMID 11427713]
- YVC1 has potassium channel activity [direct assay: PMID 1700419]
- YVC1 has sodium channel activity [direct assay: PMID 1700419]
- YVC1 has voltage-gated monoatomic ion channel activity [direct assay: PMID 1700419]
Other statements:
- YVC1 (located in fungal-type vacuole membrane) [direct assay: PMID 20035756]
- YVC1 (located in fungal-type vacuole) [direct assay: PMID 11427713]
- YVC1 (located in vacuole-mitochondrion membrane contact site) [direct assay: PMID 25026036]